MNXR187391: reaction in the MetaNetX namespace

Reaction: a reduced electron-transfer flavoprotein (MNXM2229) + (2E)-7-carboxy-4-methyl-5-oxohept-2-enoyl-CoA (MNXM819096) = an oxidized electron-transfer flavoprotein (MNXM53428) + 4-methyl-5-oxo-octanedioyl-CoA (MNXM819095)
Not balanced or not checked.
Compounds:
- a reduced electron-transfer flavoprotein (MNXM2229; metacycM:ETF-Reduced), C13H13N4O2*, charge 0, SMILES [*]CN1C2=C(C=C(C)C(C)=C2)NC2=C1NC(=O)NC2=O
- (2E)-7-carboxy-4-methyl-5-oxohept-2-enoyl-CoA (MNXM819096; metacycM:CPD-21417), C30H41N7O20P3S, charge -5, SMILES CC(/C=C/C(=O)SCCNC(=O)CCNC(=O)[C@H](O)C(C)(C)COP(=O)([O-])OP(=O)([O-])OC[C@H]1O[C@@H](N2C=NC3=C2N=CN=C3N)[C@H](O)[C@@H]1OP(=O)([O-])[O-])C(=O)CCC(=O)[O-]
- an oxidized electron-transfer flavoprotein (MNXM53428; metacycM:ETF-Oxidized), C13H10N4O2*, charge -1, SMILES [*]CN1C2=CC(C)=C(C)C=C2N=C2C(=O)[N-]C(=O)N=C21
- 4-methyl-5-oxo-octanedioyl-CoA (MNXM819095; chebi:167103), C30H43N7O20P3S, charge -5, SMILES CC(CCC(=O)SCCNC(=O)CCNC(=O)[C@H](O)C(C)(C)COP(=O)([O-])OP(=O)([O-])OC[C@H]1O[C@@H](N2C=NC3=C2N=CN=C3N)[C@H](O)[C@@H]1OP(=O)([O-])[O-])C(=O)CCC(=O)[O-]
EC numbers: 1.3.8

The same reaction in each source database:
- MetaCyc RXN-19801: 7-carboxy-4-methyl-5-oxoheptanoyl-CoA + an oxidized electron-transfer flavoprotein + H+ => (2E)-7-carboxy-4-methyl-5-oxohept-2-enoyl-CoA + a reduced electron-transfer flavoprotein
- ModelSEED rxn47332: H+ + ETF-Oxidized + 7-carboxy-4-methyl-5-oxoheptanoyl-CoA = ETF-Reduced + (2E)-7-carboxy-4-methyl-5-oxohept-2-enoyl-CoA
